Protein: RKM4
Species: Saccharomyces cerevisiae S288C
Database: Gene Ontology annotations (SGD)
Regulator gene: S000002665, ribosomal lysine N-methyltransferase

Targets (2):
- RPL42B (S000001183), 60S ribosomal protein eL42 RPL42B: target of protein-lysine N-methyltransferase activity, genetic interaction, PMID 18957409; target of protein-lysine N-methyltransferase activity, mutant phenotype, PMID 18957409
- RPL42A (S000005106), 60S ribosomal protein eL42 RPL42A: target of protein-lysine N-methyltransferase activity, genetic interaction, PMID 18957409; target of protein-lysine N-methyltransferase activity, mutant phenotype, PMID 18957409
